Complex: TNPO2-RAN-NXF1 complex
Species: Homo sapiens
Database: CORUM
Description: TNPO2 (Karyopherin beta-2b) participates directly in the export of a large proportion of cellular mRNAs, and TAP connects TNPO2 to the mRNAs to be exported (PMID:12384575).
Functions: RNA binding; nucleus; cytoplasm; RNA export from nucleus
Cell line: HeLa cells
Purification: coimmunoprecipitation
Reference: PMID 12384575

Subunits (3):
- NXF1 (nuclear RNA export factor 1): Nuclear RNA export factor 1
- RAN (RAN, member RAS oncogene family): GTP-binding nuclear protein Ran
- TNPO2 (transportin 2): Transportin-2
